Type: protein
Organism: Homo sapiens

Targets:
[this protein] up-regulates mRNA_nuclear_export (phenotype) (indirect). PMID 28831067
[this protein] is a component of RBM15/[this protein] (complex). PMID 17001072

Regulator: NXF1
Identifier: Q9UBU9
Protein name: Nuclear RNA export factor 1